MNXR191451: trans-hexacos-2-enoyl-[acp] reductase

Reaction: a cerotoyl-[acp domain within a fatty acid synthase] + NADP(+) = a (2E)-hexacos-2-enoyl-[acp domain within a fatty acid synthase] + H(+) + NADPH
Mass and charge balanced.
EC numbers: 2.3.1.86 (fatty-acyl-CoA synthase system)

The same reaction in each source database:
- MetaCyc RXN-10062 (trans-hexacos-2-enoyl-[acp] reductase): a cerotoyl-[acp domain within a fatty acid synthase] + NADP+ <= a (2E)-hexacos-2-enoyl-[acp domain within a fatty acid synthase] + NADPH + H+
